Chrna5 (MGI:MGI:87889)
Organism: Mus musculus
Type: Gene Ontology causal activity model

Annotated activities:
- Chrna5 acts causally upstream of or within response to nicotine [PMID 9495872]
Other statements:
- Chrna5 (part of acetylcholine-gated channel complex (part of hippocampus)) [PMID 17434683]